BC004004, Atg5 mouse PMID:35820707
Organism: Mus musculus
Type: Gene Ontology causal activity model
Gene products: Atg5, BC004004

Activities:
1. activity of BC004004 [PMID 35820707]
   occurs in: lung [PMID 35820707]
   is causally upstream of or within autophagy [PMID 35820707]
2. activity of BC004004 [PMID 35820707]
   occurs in: fibroblast [PMID 35820707]
   is causally upstream of or within autophagy [PMID 35820707]
3. activity of BC004004 [PMID 35820707]
   is causally upstream of or within response to bleomycin [PMID 35820707]
4. activity of BC004004 [PMID 35820707]
   is causally upstream of or within connective tissue replacement [PMID 35820707]
5. activity of BC004004 [PMID 35820707]
   is causally upstream of or within fibroblast proliferation [PMID 35820707]
6. activity of BC004004 [PMID 35820707]
   is causally upstream of or within collagen metabolic process [PMID 35820707]
7. protein binding, enabled by BC004004 [PMID 35820707]
8. activity of Atg5 [PMID 35820707]